# (Gal)3 (GalNAc)1 (GlcNAc)2
KEGG glycan G12280

Properties
  Mass: 1114
  Composition: (Gal)3 (GalNAc)1 (GlcNAc)2

Cross-references
  CCSD
  GlyTouCan: G75586OT
  JCGGDB: JCGG-STR015925
